protoemetine (cpd31393) in ModelSEED biochemistry

formula C19H28NO3, charge 1, mass 318.435; SMILES CCC1C[NH+]2CCc3cc(OC)c(OC)cc3[C@@H]2CC1CC=O; InChIKey BBVFHYCHEWCGBH-KVULBXGLSA-O

MetaCyc CPD-14815

Consumed in:
- protoemetine => 6,7-O,O-dimethyl-N-deacetylisoipecoside aglycon (rxn42326)
- Dopamine + protoemetine => H2O + 7'-O-demethylcephaeline (rxn48053)